iIS312_Epimastigote: *Fatty Acid Synthesis
Organism: Trypanosoma cruzi Dm28c
2 reactions and 3 genes.

reaction | equation | compartment | EC | gene rule | PMID
Stearoyl-CoA desaturase (n-C18:0CoA -> n-C18:1CoA) | H+ + NADPH + O2 + Stearyl CoA n C180CoA -> 2 H2O + NADP+ + Oleoyl CoA n C1819CoA | cytosol | - | TCDM_09345 or TCDM_09541 | -
Acetyl Coa carboxylase  mitochondrial | Acetyl-CoA + ATP C10H12N5O13P3 + Bicarbonate <-> ADP C10H12N5O10P2 + H+ + Malonyl CoA + Phosphate | mitochondria | 6.4.1.2 | TCDM_08578 | -

Genes: TCDM_09345, TCDM_09541, TCDM_08578